HDAC1 (histone deacetylase 1)
Signalling relations curated in SPIKE. Organism: Homo sapiens.

- Member of: pRB*/E2F1/DP1*/SWI/SNF/HDAC1 (complex); BHC (complex); HDAC1-2 (complex); HDAC1-PP1-RB (complex); HDACs (family); p130*/E2F4/DP2*/_br_Sin3B/HDAC1/SUV39H1 (complex); SIN3A complex (complex); HDAC1-LSD1-COREST (complex); Mi-2/NuRD (complex)
- Upstream: cyclin D1*/CDK6/CDKN1A activates (+) HDAC1. Phosphorylation of pRB PMID: 9315635dissociation of HDAC1 (during the G1 to S transition)PMID: 10778858PMID: 11520855PMID: 7736585, PMID: 9425340 weinberg CycD phosphorylates RB(ref REACTOME)PMID: 9190208 Generated from Curie catalysis re298_c_s776 and reaction () [Calzone 2008, PMID 18319725] [Zhang 2000, PMID 10778858] [Connell-Crowley 1997, PMID 9190208] [Planas-Silva 1997, PMID 9425340] [Ferreira 2001, PMID 11520855] [Weinberg 1995, PMID 7736585]
- Upstream: NKX3-1 inhibits (-) HDAC1 by physical interaction [Lei 2006, PMID 16697957]
- Upstream: DDX5 activates (+) HDAC1 by physical interaction [Wilson 2004, PMID 15298701]
- Upstream: SENP1 activates (+) HDAC1 by desumoylation [Cheng 2004, PMID 15199155]
- Upstream: ATR regulates (effect not stated) HDAC1 by phosphorylation. QIN [Mu 2007, PMID 17478428]
- Upstream: ZNF420 activates (+) the regulation of TP53 by HDAC1 by physical interaction, acting on HDAC1 [Tian 2009, PMID 19377469]
- Upstream: S1P inhibits (-) HDAC1 by physical interaction [Hait 2009, PMID 19729656]
- Upstream: SPHK2 inhibits (-) HDAC1 by indirect. Sphingosine kinase 2(SphK2) generates S1P, associates with histone H3 and produced
S1P that regulated (inhibits) histone acetylation by HDAC1 and HDAC2. [Hait 2009, PMID 19729656]
- Upstream: PPP1CA activates (+) HDAC1 by dephosphorylation [Guo 2007, PMID 17008050]
- Upstream: HSF1 activates (+) HDAC1 by physical interaction [Fritah 2009, PMID 19793920]
- Upstream: CUL3-REN inhibits (-) HDAC1 by ubiquitination [Canettieri 2010, PMID 20081843]
- Upstream: RCHY1 inhibits (-) HDAC1 by ubiquitination [Logan 2006, PMID 16914734]
- Downstream: HDAC1 activates (+) E2F1/DP1*. PMID: 10753885 Generated from Curie catalysis re292_c_s19 and reaction (re292) [Calzone 2008, PMID 18319725]
- Downstream: HDAC1 activates (+) E2F1. E2F1 deacetylated by pRB/HDACPMID: 15126619Deacetylation by HDAC1PMID: 10753885 Generated from Curie catalysis re98_c_s19 and reaction () [Calzone 2008, PMID 18319725]
- Downstream: HDAC1 activates (+) the regulation of STAT1 by TRIM28 by mrna stability, acting on TRIM28 [Kamitani 2008, PMID 18381204]
- Downstream: HDAC1 inhibits (-) TP53 by deacetylation [Luo 2000, PMID 11099047] [Ito 2002, PMID 12426395]
- Downstream: HDAC1 inhibits (-) AR by deacetylation [Gaughan 2002, PMID 11994312]
- Downstream: HDAC1 activates (+) GLI1 by deacetylation [Canettieri 2010, PMID 20081843]
- Downstream: HDAC1 activates (+) GLI2 by deacetylation [Canettieri 2010, PMID 20081843]
- Interacts with: NR2E3 (IP) [PMID 17255935]; SETDB1 (IP) [PMID 16189514]; IKZF1 (IP) [PMID 16189514]; SAP18 (IP) [PMID 9150135, 16189514]; DNMT3L (IP) [PMID 16189514]; DAXX (IP) [PMID 12529400]; HDAC2 (IP) [PMID 11564889, 16713569]; HDAC1 (IP) [PMID 9150135]; HDAC1 (IP) [PMID 9150135]; HIF1A (IP) [PMID 16511565]; NCOR2 (Y2H) [PMID 11739383, 17145710]; GFI1 (IP) [PMID 12874834]; RUNX1T1 (IP) [PMID 12874834, 16713569]; EZH2 (IP) [PMID 16189514]; PHB1 (IP) [PMID 16713569]; PEX14 (IP) [PMID 16189514]; PCNA (IP) [PMID 16713569]; NPM1 (IP) [PMID 17318229]; NR2F2 [PMID 10704340]; HCFC1 (Y2H) [PMID 12670868, 17145710]; NFKB1 (Y2H) [PMID 11931769, 17145710]; NFIX [PMID 11896613]; TPD52L1 (IP) [PMID 16169070]; TP53 (Y2H) [PMID 17145710]; SUV39H1 (Y2H) [PMID 12711603, 17145710]
- Interacts with: HNF1B [PMID 15509593]; MYOD1 (IP) [PMID 16713569]; BRMS1 (Y2H) [PMID 17145710]; GFI1B (IP) [PMID 12874834]; MEN1 (IP) [PMID 16997566]; KMT2A [PMID 12829790]; MBD3 (IP) [PMID 12124384]; E4F1 (IP) [PMID 12730668]; SATB1 (IP) [PMID 16189514]; SP1 (IP) [PMID 12847090, 16713569]; SMARCE1 (Y2H) [PMID 17145710]; SMARCC2 (Y2H) [PMID 17145710]; SMARCA4 (Y2H) [PMID 17145710]; STAT3 [PMID 16285960]; DHX30 (IP) [PMID 17255935]; KLF11 (IP) [PMID 16713569]; H4C5 [PMID 10220385]; HEY2 (IP) [PMID 16189514]; NRIP1 (IP) [PMID 16189514]; RCOR1 (Y2H) [PMID 17145710]; DDB2 (IP) [PMID 16189514]; ZBTB16 (IP) [PMID 16189514]; MBD1 (Y2H) [PMID 12711603, 17145710]; MAGEA6 (Y2H) [PMID 17145710, 17353931]; MECOM (IP) [PMID 16713569]
- Interacts with: MORF4L2 (Y2H) [PMID 14506250, 17145710]; DDX17 (IP) [PMID 15298701, 16189514]; INSM1 [PMID 16569215]; ING1 (IP) [PMID 16713569]; ARID4A (IP) [PMID 10490602]; HIF1AN (IP) [PMID 16189514]; PPARD (IP) [PMID 16189514]; PTMA (IP) [PMID 16713569]; CTBP1 (IP) [PMID 16713569]; HUS1 (IP) [PMID 16189514]; EED (Y2H) [PMID 17145710]; RAD9A (IP) [PMID 16189514]; DNMT3A (Y2H) [PMID 11350943, 16682412]; RBBP4 (IP) [PMID 9150135, 16713569]; RB1 (IP) [PMID 10228159, 16189514, 16766265]; RBL2 [PMID 10969803]; RBL1 (IP) [PMID 16189514]; RBBP7 (Y2H) [PMID 17145710, 17255935]; RELA (IP) [PMID 11931769, 16713569]; RFX1 (Y2H) [PMID 17145710]; RFC4 (IP) [PMID 16189514]; BCL11B [PMID 17245431]; BCOR (IP) [PMID 16713569]; CTNNB1 (IP) [PMID 19166851]; FKBP3 (IP) [PMID 16189514]
- Interacts with: SPEN (IP) [PMID 16713569]; MTA1 (IP) [PMID 16189514, 16511565]; SAP30 (IP) [PMID 16713569]; HDAC3 (IP) [PMID 16189514]; PHF21A (IP) [PMID 16189514]; BRCA1 (IP) [PMID 10220405, 16713569]; CIRSR [PMID 9874765]; AR (IP) [PMID 10428808, 16713569]; PIAS3 (IP) [PMID 16189514]; PML (IP) [PMID 16713569]